# General amino acid permease AGP3 (AGP3, YFL055W, UniProt P43548)

Organism: Saccharomyces cerevisiae S288C
Location: Membrane; Multi-pass membrane protein
General function: Involved in transport
Specific function: General amino acid permease with broad substrate specificity

## Metabolites
L-Serine; L-Glutamic acid; hydron; L-Aspartic acid

## Gene Ontology
Component: cell part; membrane; membrane part; intrinsic to membrane; integral to membrane
Function: amino acid transmembrane transporter activity; transporter activity; transmembrane transporter activity; active transmembrane transporter activity; amine transmembrane transporter activity
Process: amine transport; amino acid transport; transmembrane transport; establishment of localization; transport

## References
PMID 7670463, PMID 16847258